Organism: Bacillus subtilis 168
Source: DBTBS 4.1
Positions: relative to the transcription start

Repressed targets (1):
Operon ycsFGI-kipIAR-ycsK
  - ycsF: Wang L, et al. (1997): DB

Regulon: KipR regulon
6th gene of the kip-containing operon; this operon is regulated by TnrA and KipR
Factor type: Unique (IclR family)
